Ribitol:NAD+ 2-oxidoreductase
KEGG reaction R01895

## Equation
Ribitol + NAD+ <=> D-Ribulose + NADH + H+

## Compounds
* NAD+ (C00003, C21H28N7O14P2)
* NADH (C00004, C21H29N7O14P2)
* H+ (C00080, H)
* D-Ribulose (C00309, C5H10O5)
* Ribitol (C00474, C5H12O5)

## Substrate-product pairs
* NAD+ / NADH (RC00001)
* D-Ribulose / Ribitol (RC00102)

## Pathways
* Pentose and glucuronate interconversions (map00040)
* Metabolic pathways (map01100)

## Enzymes
* ribitol 2-dehydrogenase (EC 1.1.1.56)

## Orthologs
* ribitol 2-dehydrogenase (rbtD, K00039)

## Cross-references
* RHEA: 20056
